CASP14: pathway-derived functional interactions
Reactome functional interaction network. Organism: Homo sapiens.

- CASP14 acts on [catalysis] CDSN, CSTA, EVPL, FLG, IVL, LCE1A, LCE3D, LORICRIN, PI3, PPL, RPTN, SPRR1A, SPRR1B, SPRR2A, SPRR2B, SPRR2D, SPRR2E, SPRR2F, SPRR2G, SPRR3, TCHH, TGM1.
- CASP14 is acted on by [expression control] BATF, MEF2A, PAX5, RXRA, SPI1, STAT3, TCF12, ZEB1.